Organism: Citrifermentans bemidjiense (strain ATCC BAA-1014 / DSM 16622 / JCM 12645 / Bem) (Geobacter bemidjiensis)

Member: Glycerol-3-phosphate dehydrogenase [NAD(P)+], gene gpsA (Gbem_0008), UniProt B5E7Q3, EC 1.1.1.94
  dihydroxyacetone phosphate + NADH + H(+) => sn-glycerol 3-phosphate + NAD(+) [RHEA:11092]
  dihydroxyacetone phosphate + NADPH + H(+) => sn-glycerol 3-phosphate + NADP(+) [RHEA:11096]
  Location: Cytoplasm
  Function: Catalyzes the reduction of the glycolytic intermediate dihydroxyacetone phosphate (DHAP) to sn-glycerol 3-phosphate (G3P), the key precursor for phospholipid synthesis.
  Evidence for the pathway: by sequence model

Pathway: glycerophospholipid metabolism (membrane lipid metabolism) in Citrifermentans bemidjiense (strain ATCC BAA-1014 / DSM 16622 / JCM 12645 / Bem) (Geobacter bemidjiensis).
